Dcakd (MGI:MGI:1915337)
Organism: Mus musculus
Type: Gene Ontology causal activity model

Other statements:
- Dcakd (located in mitochondrion) [high throughput direct assay: PMID 18614015]